Regulator: PLCG2 (phospholipase C gamma 2)
Species: Homo sapiens
Database: CollecTRI2
Regulator class: other regulator or complex
Content: signed links from curated resources and from text mining of abstracts (ExTRI2); counts in brackets are statements of an increase or a decrease

Activated targets (9):
- APOC1 (apolipoprotein C1): GOA; PMID 32514138
- BCL2 (BCL2 apoptosis regulator): GOA
- CCND1 (cyclin D1): GOA
- FABP5 (fatty acid binding protein 5): GOA; PMID 32514138
- FOS (Fos proto-oncogene, AP-1 transcription factor subunit): GOA
- JUN (Jun proto-oncogene, AP-1 transcription factor subunit): GOA
- LIPA (lipase A, lysosomal acid type): GOA
- MYC (MYC proto-oncogene, bHLH transcription factor): GOA
- NFKB2 (nuclear factor kappa B subunit 2): GOA
